SUMO3 (small ubiquitin like modifier 3)
Homo sapiens, PhosphoSitePlus regulatory sites

Protein type: Ubiquitin-like modifier
UniProt: P55854

Modified sites with a known effect (1):
- K11 sumoylation: EKPKEGVkTENDHIN | function: protein processing | process: signaling pathway regulation | note: decreases amyloidogenesis and increases  nonamyloidogenic APP processing | PMID 12506199
